A KEGG ortholog group

## Diseases
* Posterior column ataxia with retinitis pigmentosa (H01036)
* Proliferative vasculopathy and hydranencephaly-hydrocephaly syndrome (H01120)
* Neurodevelopmental disorder with microcephaly (H02461)

## Functional classification
* KEGG Orthology (KO) > Brite Hierarchies > Protein families: signaling and cellular processes > Transporters
* Transporters > Solute carrier family (SLC) > SLC49: FLVCR-related transporter
* Transporters > Major facilitator superfamily (MFS) > Protein transporters > Feline leukemia virus subgroup C receptor (this ortholog)

Name of this ortholog: MFS transporter, FLVCR family, feline leukemia virus subgroup C receptor-related protein
KEGG ortholog K08220
Symbol: FLVCR, SLC49A1_2

## Genes in model organisms
* Homo sapiens (human): FLVCR1, FLVCR2
* Mus musculus (house mouse): Flvcr2, Flvcr1
* Drosophila melanogaster (fruit fly): HisT
* Caenorhabditis elegans (nematode): C09D4.1
* Rattus norvegicus (rat): Flvcr1, Flvcr2
* Danio rerio (zebrafish): flvcr1, flvcr2a, flvcr2b

## Cross-references
* TC: 2.A.1.28.1 2.A.1.28.4

## References
* Latunde-Dada GO et al. Recent advances in mammalian haem transport. Trends Biochem Sci 31:182-8 (2006) doi:10.1016/j.tibs.2006.01.005
* Yang Z et al. Kinetics and specificity of feline leukemia virus subgroup C receptor (FLVCR) export function and its dependence on hemopexin. J Biol Chem 285:28874-82 (2010) doi:10.1074/jbc.M110.119131
* Duffy SP et al. The Fowler syndrome-associated protein FLVCR2 is an importer of heme. Mol Cell Biol 30:5318-24 (2010) doi:10.1128/MCB.00690-10
